The Putative Integral Membrane Chaperone Protein (IMCP) Family (TC 9.B.335)

Transporter Classification Database family. Class 9: Incompletely Characterized Transport Systems; subclass 9.B: Putative transport proteins.

The Putative Integral Membrane Chaperone Protein (IMCP) Family

Two very distant subfamilies within this family, the proteins listed under 9.B.135.1 and 9.B.135.2) appear to be homologous throughout their lengths, except that the latter has a C-terminal hydrophlic extension of about 100 - 150 residues that is lacking in the former. This C-terminal domain is homolgous to the C-terminal extensions in two MFS porters (TC# 2.A.1.89.1 and 2.A.1.89.2; BLAST scores of e-11) but the functions of these domains are not known. The proteins of this family also seem to be distantly related to the putative chaparone proteins of ABC transporters listed in TC family 9.B.29, one of which is listed unter TC# 9.B.29.2.7. This was the basis for the suggested name of the family.